Muscle cell-specific SWI/SNF ATP-dependent chromatin remodeling complex, ACTL6B-ARID1A-SMARCA4 variant
Organism: Homo sapiens
Complex Portal accession: CPX-1226
Also called: muscle cell-specific SWI/SNF ATP-dependent chromatin remodelling complex; muscle cell-specific mammalian SWI/SNF complex; muscle cell-specific SWI/SNF ATP-dependent chromatin remodeling complex; muscle cell-specific BAF ATP-dependent chromatin remodelling complex; muscle cell-specific Brahma complex; muscle cell-specific SWI/SNF complex; muscle cell-specific SWItch/Sucrose Non-Fermentable complex; muscle cell-specific BAF complex; muscle cell-specific BRG1-associated factors complex; muscle cell-specific BRM-associated factors complex; muscle cell-specific mSWI/SNF complex

An ATP-dependent chromatin remodeling complex which is recruited to promoters and enhancers of target genes in muscle cells and alters chromatin structure. The precise process is undefined but the complex appears to reduce the superhelicity of the promoter region DNA around nucleosomes and may produce short DNA loops that are detached from the the nucleosomes, enabling access to the promoter region for a range of transcription factors and the pre-initiation complex (PIC). The complex also plays a role in double-strand break and nucleotide excision repair mechanisms and in the decatenation of newly replicated sister chromatids, a requirement for proper chromosome segregation during mitosis. Also targeted to chromatin by phosphatidylinositol-4,5-bisphosphate which promotes the complex binding to actin filaments. The complex additionally interacts with a range of nuclear receptors and the vitamin D receptor (VDR, P11473) via SMARCD subunits. SWI/SNF complexes containing DPF3 are specific to muscle cells where they play an essential role in the development of heart and skeletal muscle cells. Also found in brown adipocytes where they regulate gene-expression of brown fat-selective genes. Acts as transcriptional repressor of neuronal genes in non-neuronal cells by interacting with the REST repressor complex and histone deacetylases (HDACs). In this variant of the complex transcriptional repression is probably driven by the presence of the ARID1A subunit. The SWI/SNF complexes have been reported as consisting of 8 to 14 subunits. It is likely that the two ATPases, SMARCA2/BRM (CPX-1225) and SMARCA4/BRG1 (this complex) do not co-occur in the same complex. SMARCD1 (BAF60A) and SMARCD2 (BAF60B) also may not co-occur. The following proteins may be associated with SWI/SNF (BAF) complex variants, with one or more from each family present in any given complex: DPF2/BAF45D (Q92785), BRD9 (Q9H8M2), SS18 (Q15532), BCL11A (Q9H165), BCL11B (Q9C0K0), BCL7A (Q4VC05), BCL7B (Q9BQE9), BCL7C (Q8WUZ0). Mutations in several subunits affect tissue and developmental processes such as nervous system and cardiac development and maintenance of pluripotency resulting in tumorigenesis or the development of intellectual disorders.

Properties: MW approximately 2 MDa. May contain 2 instances of each subunit as calculated total MW for all subunits is approximately 1 MDa. While the complex is recruited to chromatin by lineage-specific transcription factors it also binds directly to the DNA via several of its subunits, such as ARID1A, SMARCB1 and SMARCE1. SMARCE1 also has DNA binding-bending activity. DPF3 specifically binds acetylated histones 3 and 4: H3K14ac, H3K9ac, H4K5ac, h4K8ac, H4K12ac and H4K16ac.

Gene Ontology: regulation of G1/S transition of mitotic cell cycle (GO:2000045); positive regulation of double-strand break repair (GO:2000781); regulation of nucleotide-excision repair (GO:2000819); SWI/SNF complex (GO:0016514); chromatin remodeling (GO:0006338); double-stranded DNA binding (GO:0003690); ATPase activity (GO:0016887); chromatin (GO:0000785); regulation of mitotic metaphase/anaphase transition (GO:0030071); ATP binding (GO:0005524); DNA binding, bending (GO:0008301); phosphatidylinositol-4,5-bisphosphate binding (GO:0005546); positive regulation of cell differentiation (GO:0045597); regulation of transcription from RNA polymerase II promoter (GO:0006357); regulation of G0 to G1 transition (GO:0070316); positive regulation of myoblast differentiation (GO:0045663); ATPase-dependent chromatin remodeler activity (GO:0140658)

Components:
- ARID1A (AT-rich interactive domain-containing protein 1A, UniProt O14497)
- ACTL6B (Actin-like protein 6B, UniProt O94805)
- SMARCA4 (SWI/SNF-related matrix-associated actin-dependent regulator of chromatin subfamily A member 4, UniProt P51532)
- ACTB (Actin, cytoplasmic 1, UniProt P60709)
- SMARCB1 (SWI/SNF-related matrix-associated actin-dependent regulator of chromatin subfamily B member 1, UniProt Q12824)
- SMARCD3 (SWI/SNF-related matrix-associated actin-dependent regulator of chromatin subfamily D member 3, UniProt Q6STE5)
- SMARCC2 (SWI/SNF complex subunit SMARCC2, UniProt Q8TAQ2)
- DPF3 (Zinc finger protein DPF3, UniProt Q92784)
- SMARCC1 (SWI/SNF complex subunit SMARCC1, UniProt Q92922)
- SMARCD2 (SWI/SNF-related matrix-associated actin-dependent regulator of chromatin subfamily D member 2, UniProt Q92925)
- SMARCE1 (SWI/SNF-related matrix-associated actin-dependent regulator of chromatin subfamily E member 1, UniProt Q969G3)
- SMARCD1 (SWI/SNF-related matrix-associated actin-dependent regulator of chromatin subfamily D member 1, UniProt Q96GM5)

Disease: Coffin-Siris syndrome (CSS) [MONDO:0015452]: a rare congenital multi-systemic genetic disorder characterized by aplasia or hypoplasia of the distal phalanx or nail of the fifth digit, developmental delay, intellectual disability, coarse facial features, and other variable clinical manifestations.; Intellectual disability-sparse hair-brachydactyly syndrome [MONDO:0011053]: a very rare condition of unknown etiology consisting of short stature, hypotrichosis, brachydactyly with cone-shaped epiphyses, epilepsy and severe mental delay. After the initial delineation of this syndrome by Nicolaides and Baraitser in 1993, only five more patients were published in the literature up to now.; Cancer [MONDO:0004992]: a variety of mutations in several subunits can cause a wide range of cancers. Mutations in the BGM homologue BRG1 (P51532) are particularly linked to tumorigenesis.
EC: 3.6.4
PDB structures: 5gjk
Evidence: biological system reconstruction evidence based on inference from background scientific knowledge used in manual assertion (ECO:0005547)
References: PMID 18809673, PMID 11790558, PMID 23644491, PMID 11073988, PMID 9843504, PMID 28408647, PMID 10884406, PMID 9845365, PMID 12620226